GGT5
Organism: Homo sapiens
Identifier: P36269
Protein name: Glutathione hydrolase 5 proenzyme

Regulation collected from pathway and interaction resources:
1. AR (Androgen receptor) regulates transcription of GGT5 [HTRIdb; PMID 20610535]

Intercellular roles and location: intracellular, transmembrane